Automatic matches of the figure's words to Homo sapiens gene names (unchecked): EIF2A, EIF2S1, EIF2AK2, PPP1R15A, PPA1, NPY4R, NPY4R2

Caption: A model for regulation of the PKR-eIF2α phosphorylation pathway by E6. During infection, HPV gene expression produces transcripts containing dsRNA structures able to activate PKR by autophosphorylation (step 1). Activated PKR then catalyzes the phosphorylation of eIF2α at serine 51 (step 2), an event that leads to the translational inhibition and induction of apoptosis (step 3). Although most of the genes are translationally repressed by eIF2α phosphorylation, translation of specific mRNAs is likely to escape from this general translational blockade. These mRNAs may encode proteins that are involved in the inhibition of cell proliferation and induction of apoptosis. Translational inhibition by PKR rapidly downregulates HPV-18 E6 protein synthesis (step 4). However, the remainder of HPV-18 E6 is capable of counteracting this translational blockade by facilitating the dephosphorylation of eIF2α through the recruitment of GADD34/PP1 holophosphatase complex (step 5). This results in a translational relief that permits the expression of proteins with antiapoptotic properties. This may represent an important mechanism utilized by the high-risk HPVs to counteract the antiviral properties of PKR activation and promote virus-mediated oncogenesis.
Paper: Control of α Subunit of Eukaryotic Translation Initiation Factor 2 (eIF2α) Phosphorylation by the Human Papillomavirus Type 18 E6 Oncoprotein: Implications for eIF2α-Dependent Gene Expression and Cell Death. Shirin Kazemi, et al. Mol Cell Biol. 2004 Apr;24(8):3415-3429. PMC381675, F8
Pathway figure: A model for regulation of the PKR-eIF2A phosphorylation pathway by E6
